Curated chemical-gene interactions, Comparative Toxicogenomics Database
Organism: Mus musculus

Interactions in context:
- [the compound results in decreased activity of NOS1 protein] which affects the susceptibility to Methamphetamine (PMID 11006970)
- the compound inhibits the reaction [[Paraquat co-treated with Maneb] results in decreased expression of PCNA protein] (PMID 23985028)
- the compound inhibits the reaction [[Paraquat co-treated with Maneb] results in increased nitrosation of PRKN protein] (PMID 23985028)
- the compound inhibits the reaction [[Paraquat co-treated with Maneb] results in increased expression of TRP53 protein] (PMID 23985028)

Compound: 3-bromo-7-nitroindazole (MeSH C106731)
